Organism: Homo sapiens
Category: Drug Action

Compounds and other labels in the diagram
Carvedilol

Pathway: Carvedilol Drug Metabolism Action Pathway (PW145224)